Pathway: lactose degradation
Organism: Leptotrichia buccalis (strain ATCC 14201 / DSM 1135 / JCM 12969 / NCTC 10249 / C-1013-b)

Class: Carbohydrate metabolism

Sub-pathway: D-galactose 6-phosphate and beta-D-glucose from lactose 6-phosphate
Step 1 of 1: 6-phospho-beta-galactosidase, gene lacG (Lebu_0590), UniProt C7N8L9, EC 3.2.1.85
  a 6-phospho-beta-D-galactoside + H2O = D-galactose 6-phosphate + an alcohol [RHEA:24568] PMID:12351228
  Regulation: Inhibited by both galactose-6-phosphate and ATP.
  Evidence for the pathway: by sequence model
